abrab (ZFIN:ZDB-GENE-040822-7)
GO-CAM causal activity model. Organism: Danio rerio.

Annotated activities:
- abrab acts causally upstream of or within pronephric glomerulus morphogenesis [PMID 23990680]